MNXR189458: androst-4-ene-3,17-dione monooxygenase

Reaction: testololactone (MNXM1052) + A (MNXM35) + H2O (WATER) = AH2 (MNXM1105763) + androst-4-ene-3,17-dione (MNXM730402) + O2 (MNXM735438)
Not balanced or not checked.
Compounds:
- testololactone (MNXM1052; chebi:18084), C19H26O3, charge 0, SMILES C[C@]12CCC(=O)C=C1CC[C@@H]1[C@@H]2CC[C@]2(C)OC(=O)CC[C@@H]12
- A (MNXM35; chebi:13193), H4*, charge 0, SMILES [H][*]([H])([H])[H]
- H2O (WATER; mnx:WATER), H2O, charge 0, SMILES [H]O[H]
- AH2 (MNXM1105763; chebi:17499), H4*, charge 0, SMILES [H][*]([H])([H])[H]
- androst-4-ene-3,17-dione (MNXM730402; chebi:16422), C19H26O2, charge 0, SMILES C[C@]12CCC(=O)C=C1CC[C@@H]1[C@@H]2CC[C@]2(C)C(=O)CC[C@@H]12
- O2 (MNXM735438; chebi:15379), O2, charge 0, SMILES O=O
EC numbers: 1.14.99.12 (androst-4-ene-3,17-dione monooxygenase)

The same reaction in each source database:
- Rhea 22696: androst-4-ene-3,17-dione + AH2 + O2 = testololactone + A + H2O
